# Cdc28p/Clb3p complex
Organism: Saccharomyces cerevisiae S288C
Source: CYC2008 curated catalogue

Subunits:
1. CDC28
2. CLB3

Method: Traceable author statement
References: PMID 8319908